Text mining of the figure suggests these Homo sapiens genes: APC, CTNNB1, STAT3, NDUFA13, MMP9
Text mining of the figure suggests these Mus musculus genes: Apc, Ctnnb1, Stat3, Mmp9

Caption: Schematic diagram of molecular targets of sorafenib and perindopril.sorafenib and perindopril inhibit Wnt/ β-catenin pathway whereas perindopril potentiates this inhibition through dampening leptin level. Leptin is associated with Akt phosphorylation and inactivation of GSK 3β (more details in text).
Paper: Perindopril sensitizes hepatocellular carcinoma to chemotherapy: A possible role of leptin / Wnt/ β-catenin axis with subsequent inhibition of liver cancer stem cells. Sherin Zakaria, et al. Saudi Pharm J. 2022 Aug;30(8):1170-1180. PMC9508642, F8
Pathway figure: Perindopril sensitizes hepatocellular carcinoma to chemotherapy: A possible role of leptin / Wnt/ Beta-catenin axis with subsequent inhibition of liver cancer stem cells
